Limaprost alfadex (JP18)
KEGG drug D02860
Also called: Opalmon (TN)

[Properties]
* Formula: (C36H60O30)x. C22H36O5

[Efficacy]
* Vasodilator, Prostaglandin E1 receptor agonist

[Targets]
* PTGER1

[Pathways of the targets]
* Calcium signaling pathway (hsa04020)
* Neuroactive ligand-receptor interaction (hsa04080)

[Class]
* Blood modifier agent
* DG01950  Antithrombotic agent
* DG01712  Antiplatelet agent
* Hormonal agent
* DG01961  Prostaglandin derivative
* DG01611  Prostaglandin E1 derivative

[Classification]
* Anatomical Therapeutic Chemical (ATC) classification > B BLOOD AND BLOOD FORMING ORGANS > B01 ANTITHROMBOTIC AGENTS > B01A ANTITHROMBOTIC AGENTS > B01AC Platelet aggregation inhibitors excl. heparin > B01AC28 Limaprost
* Therapeutic category of drugs in Japan > 2  Agents affecting individual organs > 21  Cardiovascular agents > 219  Miscellaneous > 2190  Miscellaneous
* Therapeutic category of drugs in Japan > 3  Agents affecting metabolism > 33  Blood and body fluid agents > 339  Miscellaneous > 3399  Others
* Drug groups > Blood modifier agent > DG01950  Antithrombotic agent > DG01712  Antiplatelet agent > DG01271  Limaprost
* Drug groups > Hormonal agent > DG01961  Prostaglandin derivative > DG01611  Prostaglandin E1 derivative > DG01271  Limaprost
* Target-based classification of drugs > G Protein-coupled receptors > Rhodopsin family > Prostaglandin > PTGER1
* Drugs listed in the Japanese Pharmacopoeia > Chemicals

[Comment]
* Prostaglandin E1 derivative
* Therapeutic category: 2190 3399
* ATC code: B01AC28
* Chemical structure group: DG01271
* Product (DG01271): D02860<JP>

[Cross-references]
* CAS: 88852-12-4
* PubChem: 17397017
* LigandBox: D02860
* NIKKAJI: J421.493E
